MNXR150461: acyl-homoserine-lactone synthase

Reaction: S-methyl-5'-thioadenosine + H(+) + (+)-a(S)-butyr-amido-r-butyrolactone + a soluble [acyl-carrier protein] = S-adenosyl-L-methionine + O-(S-butanoylpantetheine-4'-phosphoryl)-L-serine residue
Mass and charge balanced.
EC numbers: 2.3.1.184 (acyl-homoserine-lactone synthase)

The same reaction in each source database:
- MetaCyc RXN-10024: S-adenosyl-L-methionine + a butanoyl-[acp] = a soluble [acyl-carrier protein] + S-methyl-5'-thioadenosine + PAI-1-2 + H+
